Reaction: CMP (MNXM1103302) + 3 H(+) (MNXM1) + Diacylglyceryl-2-trimethylaminoethylphosphonate (MNXM741462) = CMP-2-trimethylaminoethylphosphonate (MNXM1103500) + 1,2-Diacyl-sn-glycerol (MNXM738571)
Mass and charge balanced.

The same reaction in each source database:
- ModelSEED: CMP-2-trimethylaminoethylphosphonate + 1,2-Diacyl-sn-glycerol = CMP + H+ + Diacylglyceryl-2-trimethylaminoethylphosphonate

Names: CMP-N-trimethyl-2-aminoethylphosphonate:1,2-diacylglycerol cholinephosphotransferase; CMP-N-trimethyl-2-aminoethylphosphonate:1,2-diacylglycerol; R04922; diacylglycerol cholinephosphotransferase
EC numbers: 2.7.8.2 (diacylglycerol cholinephosphotransferase)
Source identifiers: ModelSEED rxn06812
MetaNetX MNXR149037
